Organism: Homo sapiens
Category: Metabolite Pathway / Drug Action

Summary:
Omadacycline is a tetracycline antibiotic also known as Nuzyra, commonly used to treat bacterial pneumonia. It acts by binding to the 30S ribosomal subunit blocking protein synthesis and disrupting bacterial function leading to cell death. Omadacycline should be taken on an empty stomach and multivalent ions and antacids should be avoided whilst taking omadacycline.

Compounds and other labels in the diagram:
Bacterial Ribosome; Protein; Ribosome

References:
PMID 31970713, PMID 31367739, PMID 35776862

Pathway: Omadacycline Action Pathway (SMP0126770)